A human disease entry

[Genes]
- NHEJ1 (non-homologous end joining factor 1)

[Pathways]
- Non-homologous end-joining (hsa03450)

[Networks]
- Double-strand break repair (nt06506)

The disease described above: Severe combined immunodeficiency with microcephaly, growth retardation, and sensitivity to ionizing radiation
KEGG disease H00924
Also called: NHEJ1 syndrome
Category: Primary immunodeficiency

Severe combined immunodeficiency with microcephaly, growth retardation, and sensitivity to ionizing radiation is a syndrome associated with T and B cell-combined lymphocytopenia, growth retardation, microcephaly, and increased cellular radiosensitivity. Mutations in human NHEJ1 can lead to lymphocytopenia due to its role in V(D)J recombination in the immune system. This disease shows features common with the ones observed in LIG4 deficiency or Nijmegen breakage syndrome.

[Classification]
- Human diseases in ICD-11 classification > 04 Diseases of the immune system > Primary immunodeficiencies > 4A01  Primary immunodeficiencies due to disorders of adaptive immunity
- Pathway-based classification of diseases > Replication and repair > nt06506  Double-strand break repair

[Comment]
- LIG4 deficiency and Nijmegen breakage syndrome are described in H00094.

[Cross-references]
- ICD-11: 4A01.1Y
- MeSH: C566970
- OMIM: 611291

[References]
- Buck D et al. Cernunnos, a novel nonhomologous end-joining factor, is mutated in human immunodeficiency with microcephaly. Cell 124:287-99 (2006) PMID:16439204 [description, gene]
- Dutrannoy V et al. Clinical variability and novel mutations in the NHEJ1 gene in patients with a Nijmegen breakage syndrome-like phenotype. Hum Mutat 31:1059-68 (2010) PMID:20597108 [description, gene]
- Schwartz M et al. Impaired replication stress response in cells from immunodeficiency patients carrying Cernunnos/XLF mutations. PLoS One 4:e4516 (2009) PMID:19223975 [description, gene]
- Ahnesorg P et al. XLF interacts with the XRCC4-DNA ligase IV complex to promote DNA nonhomologous end-joining. Cell 124:301-13 (2006) PMID:16439205 [description]
